A biosynthetic gene cluster
Organism: Micromonospora  sp. WMMB235 (NCBI taxon 1172030)
Biosynthetic class: PKS, Type II aromatic
Locus: NZ_MDRX01000001.1, positions 16792-68874. Evidence linking the locus to the compound: Gene expression correlated with compound production [doi:10.1021/acschembio.9b00223]
Annotation: completeness complete, quality high, entry pending.

Genes, in cluster order
- BFV98_RS00095 (WP_071094283.1): dihydrofolate reductase family protein
- BFV98_RS00100: response regulator transcription factor
- metK (BFV98_RS00105, WP_071094286.1): methionine adenosyltransferase. EC 2.5.1.6
- rfbB (BFV98_RS00110, WP_013287172.1): dTDP-glucose 4,6-dehydratase. predicted role: biosynthetic, additional; domain order NAD_binding_4; EC 4.2.1.46
- rfbA (BFV98_RS00115, WP_013287171.1): glucose-1-phosphate thymidylyltransferase RfbA. predicted role: biosynthetic, additional; domains NTP_transf_3; EC 2.7.7.24
- BFV98_RS00120 (WP_255367936.1): cyclase family protein. EC 3.5.-.-
- BFV98_RS00125 (WP_030275186.1): nuclear transport factor 2 family protein
- BFV98_RS00130 (WP_013476207.1): SDR family NAD(P)-dependent oxidoreductase. predicted role: biosynthetic, additional; domain order PKS_KR
- BFV98_RS00135 (WP_030275184.1): activator-dependent family glycosyltransferase. predicted role: biosynthetic; domains MGT
- BFV98_RS00140 (WP_030275182.1): beta-ketoacyl-[acyl-carrier-protein] synthase family protein. predicted role: biosynthetic; domain order PKS_KS(Iterative-KS); EC 2.3.1.-
- BFV98_RS00145 (WP_071094290.1): ketosynthase chain-length factor. predicted role: biosynthetic; domain order PKS_KS(Iterative-KS)
- BFV98_RS00150 (WP_030275178.1): acyl carrier protein. predicted role: biosynthetic, additional; domain order PP-binding
- BFV98_RS00155 (WP_030275177.1): NAD(P)-dependent oxidoreductase. predicted role: biosynthetic, additional; domains RmlD_sub_bind
- BFV98_RS00160 (WP_225319605.1): phytanoyl-CoA dioxygenase family protein. predicted role: biosynthetic, additional; domains PhyH
- BFV98_RS00165 (WP_071094292.1): aromatic ring-hydroxylating dioxygenase subunit alpha. EC 1.14.13.-
- BFV98_RS00170 (WP_071094294.1): class I SAM-dependent methyltransferase. EC 2.1.1.-
- BFV98_RS00175 (WP_071094296.1): activator-dependent family glycosyltransferase. predicted role: biosynthetic; domains MGT
- BFV98_RS00180 (WP_013287158.1): aromatase/cyclase. predicted role: biosynthetic, additional; domain order Polyketide_cyc2 - Polyketide_cyc
- BFV98_RS00185 (WP_013476215.1): SDR family NAD(P)-dependent oxidoreductase. predicted role: biosynthetic, additional; domain order PKS_KR
- BFV98_RS00190 (WP_071098690.1): activator-dependent family glycosyltransferase. predicted role: biosynthetic; domains MGT
- BFV98_RS00195 (WP_013287155.1): activator-dependent family glycosyltransferase. predicted role: biosynthetic; domains MGT
- BFV98_RS00200 (WP_071094297.1): P450-derived glycosyltransferase activator. predicted role: biosynthetic, additional; domains p450
- BFV98_RS00205 (WP_255367937.1): NAD(P)-dependent oxidoreductase. predicted role: biosynthetic, additional; domains RmlD_sub_bind
- BFV98_RS00210 (WP_174361802.1): dTDP-4-dehydrorhamnose 3,5-epimerase family protein. predicted role: biosynthetic, additional; domains dTDP_sugar_isom
- BFV98_RS00215 (WP_255367938.1): activator-dependent family glycosyltransferase. predicted role: biosynthetic; domains MGT
- BFV98_RS00220 (WP_013287150.1): helix-turn-helix domain-containing protein. predicted role: regulatory
- BFV98_RS00225 (WP_013287149.1): NAD(P)H-binding protein. predicted role: other
- BFV98_RS00230 (WP_071094301.1): activator-dependent family glycosyltransferase. predicted role: biosynthetic; domains MGT
- BFV98_RS00235 (WP_071094303.1): SDR family oxidoreductase. predicted role: biosynthetic, additional; domain order PKS_KR; EC 1.-.-.-
- BFV98_RS00240 (WP_013287146.1): ester cyclase. predicted role: biosynthetic, additional; domains PF07366
- BFV98_RS00245 (WP_071098692.1): methyltransferase domain-containing protein. predicted role: biosynthetic, additional; domain order oMT
- BFV98_RS00250 (WP_030268078.1): NAD(P)H-binding protein. predicted role: other
- BFV98_RS00255 (WP_013287143.1): FAD-binding oxidoreductase. predicted role: biosynthetic, additional
- BFV98_RS00260 (WP_013287142.1): antibiotic biosynthesis monooxygenase family protein
- BFV98_RS00265 (WP_255367941.1): ABC transporter permease. predicted role: transport
- BFV98_RS00270 (WP_013287140.1): daunorubicin resistance protein DrrA family ABC transporter ATP-binding protein. predicted role: transport
- BFV98_RS00275 (WP_071098694.1): response regulator transcription factor. predicted role: regulatory
- BFV98_RS00280 (WP_236619458.1): AfsR/SARP family transcriptional regulator. predicted role: regulatory
- BFV98_RS00285 (WP_030268087.1): Gfo/Idh/MocA family oxidoreductase. predicted role: biosynthetic, additional
- BFV98_RS00290 (WP_071094305.1): class I SAM-dependent methyltransferase. predicted role: biosynthetic, additional; EC 2.1.1.-
- BFV98_RS00295 (WP_013476228.1): DegT/DnrJ/EryC1/StrS family aminotransferase. predicted role: biosynthetic, additional; domains DegT_DnrJ_EryC1; EC 2.6.1.-
- BFV98_RS00300 (WP_232236573.1): NDP-hexose 2,3-dehydratase family protein
- BFV98_RS00305 (WP_255367942.1): nucleotide disphospho-sugar-binding domain-containing protein. predicted role: biosynthetic; domains MGT
- BFV98_RS00310 (WP_071094309.1): NAD(P)H-dependent oxidoreductase. EC 1.-.-.-
- BFV98_RS00315 (WP_071094311.1): class I SAM-dependent methyltransferase. predicted role: biosynthetic, additional; EC 2.1.1.-
- BFV98_RS00320 (WP_071094313.1): ester cyclase. predicted role: biosynthetic, additional; domains PF07366
- BFV98_RS00325 (WP_071094315.1): nucleotide disphospho-sugar-binding domain-containing protein. predicted role: biosynthetic; domains MGT
- BFV98_RS00330 (WP_030268103.1): acyl-CoA dehydrogenase family protein. predicted role: biosynthetic; domains CaiA, Acyl-CoA_dh_N, Acyl-CoA_dh_M, Acyl-CoA_dh_1; EC 1.-.-.-
- BFV98_RS00335 (WP_071094317.1): BTAD domain-containing putative transcriptional regulator. predicted role: regulatory

References: doi:10.1021/acschembio.9b00223, doi:10.1021/acschembio.7b00688

This cluster makes Keyicin (MIBiG BGC0002982).

Compounds
- Keyicin: C75H108N4O34, 1608.6845 Da; class Polycyclic polyketide; moieties bis-nitroglycosylated anthracycline; SMILES COC(=O)[C@@H]1C2=CC3=C(C(=O)C4=C(O)C=C5C(=C4C3=O)O[C@@H]3O[C@@]5(C)[C@@H](O[C@@H]4C[C@H](O)[C@H](O[C@@H]5C[C@](C)([N+](=O)[O-])[C@H](O[C@H]6C[C@H](O)[C@H](O)[C@H](C)O6)[C@H](C)O5)[C@@H](C)O4)[C@@H](N(C)C)[C@@H]3O)C(O)=C2[C@@H](O[C@H]2C[C@H](N(C)C)[C@H](O[C@@H]3C[C@H](O)[C@H](O[C@@H]4C[C@@](C)([N+](=O)[O-])[C@H](O[C@H]5C[C@H](O)[C@H](O)[C@H](C)O5)[C@H](C)O4)[C@@H](C)O3)[C@H](C)O2)C[C@]1(C)O; bioactivity: DNA-interfering, anti-Gram-negative, anti-Gram-positive at 2.0 µg/mL; structure evidence: NMR [doi:10.1021/acschembio.7b00688]; Mass spectrometry [doi:10.1021/acschembio.7b00688]; database ids npatlas:NPA030411